ramosetron
Rattus norvegicus, Comparative Toxicogenomics Database, MeSH C071315

Ramosetron binds to protein:
- Htr3a (PMID 17652911)
